EC 6.3.2.55: 2-[(L-alanin-3-ylcarbamoyl)methyl]-3-(2-aminoethylcarbamoyl)-2-hydroxypropanoate synthase (BRENDA)
MetaCyc pathways: staphyloferrin B biosynthesis

Protein:
- sbnF (Q2G1M8); Staphylococcus aureus, Staphylococcus aureus NCTC 8325 [Cheung 2009]

Natural substrates and products:
- ATP + 2-[(2-aminoethylcarbamoyl)methyl]-2-hydroxybutanedioate + L-2,3-diaminopropanoate -> AMP + diphosphate + 2-[(L-alanin-3-ylcarbamoyl)methyl]-3-(2-aminoethylcarbamoyl)-2-hydroxypropanoate; Staphylococcus aureus, Staphylococcus aureus NCTC 8325 [Cheung 2009]

Function:
- physiological function (enzyme is involved in biosynthesis of staphyloferrin B. The SbnCEF synthetases and decarboxylase SbnH are necessary and sufficient to produce staphyloferrin B in vitro); Staphylococcus aureus [Cheung 2009]

Subunits:
- dimer (and monomer, 2 * 68900, calculated from sequence); Staphylococcus aureus [Cheung 2009]
- monomer (and dimer, 1 * 68900, calculated from sequence); Staphylococcus aureus [Cheung 2009]

Molecular weight:
- enzyme exists as monomer and dimer, gel filtration; Staphylococcus aureus [Cheung 2009]

pI:
- 5.1 (calculated from sequence); Staphylococcus aureus [Cheung 2009]

Names used:
- sbnF; Staphylococcus aureus [Cheung 2009]

References:
[Cheung 2009] Cheung, J.; Beasley, F.C.; Liu, S.; Lajoie, G.A.; Heinrichs, D.E. Molecular characterization of staphyloferrin B biosynthesis in Staphylococcus aureus (2009), Mol. Microbiol., 74, 594-608 .